Nicotinate and nicotinamide metabolism in an organism that the file does not name
Subsystem of OptFlux repository model iAL1006, a genome-scale metabolic model of an organism that the file does not name. It holds 10 reactions and 10 genes.

1. ribosylnicotinate kinase (r0459), EC 2.7.1.22
   ATP_C10H16N5O13P3 + nicotinate D-ribonucleoside_C11H13NO6 -> nicotinate D-ribonucleotide_C11H14NO9P + ADP_C10H15N5O10P2  (cytosol)
   Genes: Pc22g06910

2. ATP:nicotinamide-nucleotide adenylyltransferase (r0455), EC 2.7.7.1
   nicotinate D-ribonucleotide_C11H14NO9P + ATP_C10H16N5O13P3 -> diphosphate_H4O7P2 + deamido-NAD(+)_C21H26N6O15P2  (cytosol)
   Genes: Pc12g08660

3. deamido-NAD+:L-glutamine amido-ligase (AMP-forming) (r0456), EC 6.3.5.1
   H2O_H2O + ATP_C10H16N5O13P3 + L-glutamine_C5H10N2O3 + deamido-NAD(+)_C21H26N6O15P2 -> AMP_C10H14N5O7P + L-glutamate_C5H9NO4 + NAD(+)_C21H27N7O14P2 + diphosphate_H4O7P2  (cytosol)
   Genes: Pc21g16060

4. ATP:NAD+ 2'-phosphotransferase (r0458), EC 2.7.1.23
   ATP_C10H16N5O13P3 + NAD(+)_C21H27N7O14P2 -> NADP(+)_C21H28N7O17P3 + ADP_C10H15N5O10P2  (cytosol)
   Genes: Pc20g05800 or Pc21g08600

5. nicotinamide amidohydrolase (r0451), EC 3.5.1.19
   nicotinate_C6H5NO2 + NH3_H3N <-> nicotinamide_C6H6N2O + H2O_H2O  (cytosol)
   Genes: Pc18g05140

6. ATP:NADH 2'-phosphotransferase (r0453), EC 2.7.1.86
   ATP_C10H16N5O13P3 + NADH_C21H29N7O14P2 -> ADP_C10H15N5O10P2 + NADPH_C21H30N7O17P3  (mitochondria)
   Genes: Pc20g00980

7. NADPH:NAD+ oxidoreductase (r0452), EC 1.6.1.2
   NADP(+)_C21H28N7O17P3 + NADH_C21H29N7O14P2 -> NAD(+)_C21H27N7O14P2 + NADPH_C21H30N7O17P3  (mitochondria)
   Genes: Pc21g18800

8. NAD+ phosphohydrolase (r0454), EC 3.6.1.22
   NAD(+)_C21H27N7O14P2 + H2O_H2O -> nicotinamide mononucleotide_C11H15N2O8P + AMP_C10H14N5O7P  (mitochondria)
   Genes: Pc21g16050

9. spontaneous conversion (r0460)
   2-amino-3-carboxymuconate semialdehyde_C7H7NO5 -> H2O_H2O + quinolinate_C7H5NO4  (cytosol)

10. nicotinate-nucleotide pyrophosphorylase (r0457), EC 2.4.2.19
   5-phospho-alpha-D-ribose 1-diphosphate_C5H13O14P3 + quinolinate_C7H5NO4 -> nicotinate D-ribonucleotide_C11H14NO9P + diphosphate_H4O7P2 + CO2_CO2  (cytosol)
   Genes: Pc20g08420

Genes: Pc22g06910, Pc20g05800, Pc21g08600, Pc12g08660, Pc21g16050, Pc20g08420, Pc21g16060, Pc18g05140, Pc20g00980, Pc21g18800